MNXR182965: 3-beta-D-Galactosyl-1,2-diacylglycerol:mono-beta-D-galactosyldiacyl glycerol beta-D-galactosyltransferase

Reaction: 2,3-Di-O-acyl-1-O-(6-O-alpha-D-galactosyl-beta-D-galactosyl)-D- glycerol + 1,2-Diacyl-sn-glycerol = 2 MGDG
Mass and charge balanced.
Compounds:
- 2,3-Di-O-acyl-1-O-(6-O-alpha-D-galactosyl-beta-D-galactosyl)-D- glycerol (MNXM34411; seedM:cpd12633), C17H26O15*2, charge 0, SMILES [*]C(=O)OC[C@H](CO[C@@H]1O[C@H](CO[C@H]2O[C@H](CO)[C@H](O)[C@H](O)[C@H]2O)[C@H](O)[C@H](O)[C@H]1O)OC([*])=O
- 1,2-Diacyl-sn-glycerol (MNXM738572; seedM:cpd19004), C5H6O5*2, charge 0, SMILES [*]C(=O)OCC(CO)OC([*])=O
- MGDG (MNXM741363; seedM:cpd12371), C11H16O10*2, charge 0, SMILES [*]C(=O)OC[C@H](CO[C@@H]1O[C@H](CO)[C@H](O)[C@H](O)[C@H]1O)OC([*])=O

The same reaction in each source database:
- ModelSEED rxn39464 (3-beta-D-Galactosyl-1,2-diacylglycerol:mono-beta-D-galactosyldiacyl glycerol beta-D-galactosyltransferase): 2 MGDG = 2,3-Di-O-acyl-1-O-(6-O-alpha-D-galactosyl-beta-D-galactosyl)-D- glycerol + 1,2-Diacyl-sn-glycerol
